RNU6-1161P (Homo sapiens): relations recorded in Comparative Toxicogenomics Database

RNU6-1161P is affected by sodium arsenite [PMID 34032870].